SPTBN1 (spectrin, beta, non-erythrocytic 1)
Signalling relations curated in SPIKE. Organism: Homo sapiens.

- Upstream: PJA1 inhibits (-) SPTBN1 by ubiquitination [Saha 2006, PMID 16247473]
- Interacts with: IKBKE (Y2H) [PMID 14743216, 17145710]; MAP3K3 (Y2H) [PMID 14743216, 17145710]; PYGO1 (Y2H) [PMID 20936779]; ZNF512B (Y2H) [PMID 15231748]; CROT [PMID 14743216]; RIPK3 (Y2H) [PMID 14743216, 17145710]; SMAD9 (Y2H) [PMID 15231748]; STAT1 (Y2H) [PMID 20936779]; SREBF2 (Y2H) [PMID 20936779]; APC (Y2H) [PMID 20936779]; SPTA1 (Y2H) [PMID 12820899, 17145710]; SMAD3 [PMID 12543979]; SMAD4 [PMID 12543979]; SPTAN1 (Y2H) [PMID 17145710]; PJA1 [PMID 16247473]; DISC1 (Y2H) [PMID 17043677, 17145710]; MPRIP [PMID 14743216]; MAP3K8 (Y2H) [PMID 17145710]; GRB2 (Y2H) [PMID 17145710]; IFT54 (Y2H) [PMID 17043677, 17145710]; PACSIN1 (Y2H) [PMID 20936779]; TNIK (Y2H) [PMID 17145710]; ATF7IP (Y2H) [PMID 15231748]; CEP63 (Y2H) [PMID 17145710]; PLCB1 (Y2H) [PMID 20936779]
- Interacts with: MEF2C (Y2H) [PMID 20936779]; HGS (IP) [PMID 16713569]; CDC5L (Y2H) [PMID 17043677, 17145710]; MAPK14 (Y2H) [PMID 20936779]; YWHAZ [PMID 15161933]; PLEKHA5 (Y2H) [PMID 20936779]; RINT1 (Y2H) [PMID 16169070, 17145710]; CSNK2A1 (Y2H) [PMID 17145710]